Jun: innate immunity interactions
Curated in InnateDB. Organism: Mus musculus.

Abl1 interacts with Jun (physical association). anti tag coimmunoprecipitation, epithelial cell of lung, non-small cell lung cancer cell line, PMID 19818398
Bcl11b interacts with Jun (physical association; Bcl11b dna). electrophoretic mobility supershift assay, epithelial cell, embryonic kidney cell line, PMID 22983707
CCL2 interacts with Jun (physical association). electrophoretic mobility supershift assay, macrophage, ascites, PMID 14752027
CSK interacts with Jun (physical association). anti tag coimmunoprecipitation, epithelial cell of lung, non-small cell lung cancer cell line, PMID 19818398
Complex of 3 interactors (physical association). anti tag coimmunoprecipitation, PMID 7648395
Complex of 3 interactors (physical association; Il23a dna). electrophoretic mobility supershift assay, macrophage, ascites, PMID 19592489
Complex of 3 interactors (physical association; Ms4a4b dna). electrophoretic mobility supershift assay, T cell, PMID 22595231; chromatin immunoprecipitation assay, T cell, PMID 22595231
Complex of 3 interactors (physical interaction; Il2ra dna). chromatin immunoprecipitation assays, spleen, PMID 14660657
Csf1r interacts with Jun (physical association; Csf1r dna). chromatin immunoprecipitation assays, fibroblast, embryonic fibroblast cell line, PMID 19528235
Dusp1 interacts with Jun (physical association; Dusp1 dna). chromatin immunoprecipitation assays, macrophage, bone marrow, PMID 19585511
ELF1 physically interacts with Jun (physical interaction). anti tag coimmunoprecipitation, PMID 7648395
ETS1 physically interacts with Jun (physical interaction). anti tag coimmunoprecipitation, PMID 7648395
FLI1 physically interacts with Jun (physical interaction). anti tag coimmunoprecipitation, PMID 7648395
Fos interacts with Jun (physical association). two hybrid, PMID 1631061; coimmunoprecipitation, macrophage, ascites, PMID 19251936; affinity chromatography technology, PMID 21478324
Il18 interacts with Jun (physical association; Il18 dna). unspecified method, PMID 10975835; electrophoretic mobility supershift assay, macrophage, ascites, PMID 10975835
Jun interacts with App (physical association; App dna). chromatin immunoprecipitation assay, neuroblast, neuroblastoma cell line, PMID 26510981
Jun interacts with Atf3 (physical association). affinity chromatography technology, PMID 21304988; pull down, PMID 20211142
Jun interacts with Ccl12 (physical association; Ccl12 dna). chromatin immunoprecipitation assays, macrophage, PMID 19299558
Jun interacts with Ccl2 (physical association; Ccl2 dna). chromatin immunoprecipitation assays, macrophage, PMID 19299558
Jun interacts with Ccl4 (physical association; Ccl4 dna). chromatin immunoprecipitation assays, macrophage, PMID 19299558
Jun interacts with Ccl7 (physical association; Ccl7 dna). chromatin immunoprecipitation assays, macrophage, PMID 19299558
Jun interacts with Csf1 (physical association; Csf1 dna). chromatin immunoprecipitation assay, bone marrow macrophage, femur, PMID 24994901
Jun interacts with Cxcl10 (physical association; Cxcl10 dna). chromatin immunoprecipitation assays, macrophage, PMID 19299558
Jun interacts with Cxcl2 (physical association; Cxcl2 dna). chromatin immunoprecipitation assays, macrophage, PMID 19299558
Jun interacts with Cxcl9 (physical association; Cxcl9 dna). chromatin immunoprecipitation assays, macrophage, PMID 19299558
Jun interacts with Fcgr2b (physical association; Fcgr2b dna). chromatin immunoprecipitation assay, mature B cell, Burkitt lymphoma cell line, PMID 23109709
Jun interacts with Gzmb (physical association). electrophoretic mobility shift assay, T cell, T-cell lymphoma cell, PMID 8663264; electrophoretic mobility supershift assay, splenocyte, PMID 8663264
Jun interacts with Il12rb2 (physical association; Il12rb2 dna). chromatin immunoprecipitation assay, CD8-positive, alpha-beta T cell, spleen, PMID 24584090
Jun interacts with Il1a (physical association; Il1a dna). chromatin immunoprecipitation assays, macrophage, PMID 19299558
Jun interacts with Il1b (physical association; Il1b dna). chromatin immunoprecipitation assays, macrophage, PMID 19299558
Jun interacts with Il23a (transcriptional regulation; Il23a dna). chromatin immunoprecipitation assays, macrophage, ascites, PMID 19592489
Jun interacts with Il2ra (physical association; Il2ra dna). chromatin immunoprecipitation assay, CD8-positive, alpha-beta T cell, spleen, PMID 24584090
Jun interacts with Il6 (physical association; Il6 dna). chromatin immunoprecipitation assay, macrophage, peritoneal macrophage, PMID 21098092; chromatin immunoprecipitation assay, bone marrow macrophage, femur, PMID 24994901
Jun interacts with Mfge8 (physical association; Mfge8 dna). chromatin immunoprecipitation assay, macrophage, ascites, PMID 25711369
Jun interacts with Nos2 (physical association; Nos2 dna). chromatin immunoprecipitation assays, macrophage, PMID 19299558; electrophoretic mobility supershift assay, microglial cell, PMID 18586011; chromatin immunoprecipitation assay, liver, PMID 17940019; chromatin immunoprecipitation assay, macrophage, bone marrow, PMID 21331046
Jun interacts with Prdm1 (physical association; Prdm1 dna). chromatin immunoprecipitation assay, CD8-positive, alpha-beta T cell, spleen, PMID 24584090
Jun interacts with Ptgs2 (physical association; Ptgs2 dna). unspecified method, PMID 17114486; chromatin immunoprecipitation assay, peritoneal macrophage, peritoneum, PMID 28298526
Jun interacts with Sfpi1 (physical association; Sfpi1 dna). chromatin immunoprecipitation assay, common myeloid progenitor, hematopoietic cell line, PMID 18026136
Jun interacts with Stat3 (physical association). chromatin immunoprecipitation array, CD4-positive, alpha-beta T cell, spleen, PMID 20493732
Jun interacts with Stat3 (physical association). coimmunoprecipitation, liver, PMID 11134330; two hybrid, PMID 20211142; two hybrid, PMID 7568080
Jun interacts with Tlr9 (transcriptional regulation; Tlr9 dna). electrophoretic mobility supershift assay, macrophage, ascites, PMID 16301648
Jun interacts with Tnf (physical association; Tnf dna). chromatin immunoprecipitation assays, macrophage, ascites, PMID 19285436; affinity chromatography technology, macrophage, ascites, PMID 19285436; chromatin immunoprecipitation assay, macrophage, peritoneal macrophage, PMID 21098092
Jun physically interacts with Ifng (physical interaction; Ifng dna). electrophoretic mobility supershift assay, T cell, T-lymphocyte cell line, PMID 11801649
Jun physically interacts with Il1b (physical interaction). chromatin immunoprecipitation assays, macrophage, ascites, PMID 17283046
Jun physically interacts with Sfpi1 (physical interaction). anti tag coimmunoprecipitation, PMID 7648395
Mmp13 interacts with Jun (physical association; Mmp13 dna). chromatin immunoprecipitation assays, macrophage, PMID 19299558
Myc interacts with Jun (physical association; Myc dna). chromatin immunoprecipitation assay, macrophage, ascites, PMID 20410304
Ptgds interacts with Jun (physical association; Ptgds dna). chromatin immunoprecipitation assays, macrophage, ascites, PMID 19181746
Sfpi1 interacts with Jun (physical association). coimmunoprecipitation, kidney cell line, PMID 19181746; affinity chromatography technology, PMID 19181746
Sirt1 interacts with Jun (physical association). coimmunoprecipitation, peritoneal macrophage, peritoneum, PMID 20042607; coimmunoprecipitation, epithelial cell, epidermal cell, PMID 18676681; affinity chromatography technology, PMID 20042607; affinity chromatography technology, PMID 18676681
Stat4 interacts with Jun (physical association). anti bait coimmunoprecipitation, T cell, lymph node, PMID 14734615; anti bait coimmunoprecipitation, T-lymphocyte cell line, PMID 11801649
Stat4 physically interacts with Jun (physical interaction). coimmunoprecipitation, spleen, PMID 14660657; coimmunoprecipitation, T cell, T-lymphocyte cell line, PMID 11801649